Transport systems of one family in the Transporter Classification Database (α-Type Channels).

Substrates: inorganic ion
  Protein: YP_227358.1

This is Family 1.A.163 (TC 1.A.163).